TGFBI (transforming growth factor, beta-induced, 68kDa)
Signalling relations curated in SPIKE. Organism: Homo sapiens.

- Interacts with: COL1A1 (IP) [PMID 16189514]; COL2A1 (IP) [PMID 16189514]